17beta-Hydroxy-4-oxa-5alpha-estr-1-en-3-one acetate
KEGG compound C15151

## Properties
Formula: C19H26O4
Exact mass: 318.1831
Mol weight: 318.41

## Cross-references
PubChem: 17396148
ChEBI: 79669
NIKKAJI: J2.793.140E
